1-deoxy-D-xylulose 5-phosphate biosynthesis in Rhodospirillum rubrum (strain ATCC 11170 / ATH 1.1.1 / DSM 467 / LMG 4362 / NCIMB 8255 / S1)

Class: Metabolic intermediate biosynthesis

Member: 1-methylthio-D-xylulose 5-phosphate methylsulfurylase, gene cupin (Rru_A2000), UniProt Q2RSU5, EC 2.8.4.6
  S-methyl-1-thio-D-xylulose 5-phosphate + glutathione => S-(methylsulfanyl)glutathione + 1-deoxy-D-xylulose 5-phosphate [RHEA:57080] PMID:23035785, PMID:23042035
  S-(methylsulfanyl)glutathione + AH2 => methanethiol + glutathione + A [RHEA:57092] PMID:23035785, PMID:23042035
  Function: Catalyzes the formation of S-(methylsulfanyl)glutathione and 1-deoxy-D-xylulose 5-phosphate (DXP) from 1-methylthioxylulose 5-phosphate (MTXu-5P) (PubMed:23035785, PubMed:23042035). The S-(methylsulfanyl)glutathione is reductively cleaved to relase methanethiol in a second reaction. Involved in the MTA-isoprenoid shunt of the methionine salvage pathway (PubMed:23042035).
  Evidence for the pathway: curator inference (PMID:23035785, PMID:23042035)
Member: 5-methylthioribulose-1-phosphate isomerase, gene rlp (Rru_A1998), UniProt Q2RSU7, EC 5.3.3.23
  5-(methylsulfanyl)-D-ribulose 1-phosphate = S-methyl-1-thio-D-xylulose 5-phosphate [RHEA:57100] PMID:18826254
  5-(methylsulfanyl)-D-ribulose 1-phosphate = 1-(methylsulfanyl)ribulose 5-phosphate [RHEA:57580] PMID:18826254
  Evidence for the pathway: curator inference (PMID:23042035)

Sub-pathway: 1-deoxy-D-xylulose 5-phosphate from D-glyceraldehyde 3-phosphate and pyruvate
Step 1 of 1: 1-deoxy-D-xylulose-5-phosphate synthase 1, gene dxs1 (Rru_A0054), UniProt Q2RYD6, EC 2.2.1.7
  D-glyceraldehyde 3-phosphate + pyruvate + H(+) = 1-deoxy-D-xylulose 5-phosphate + CO2 [RHEA:12605]
  Cofactors: Mg(2+), thiamine diphosphate
  Function: Catalyzes the acyloin condensation reaction between C atoms 2 and 3 of pyruvate and glyceraldehyde 3-phosphate to yield 1-deoxy-D-xylulose-5-phosphate (DXP).
  Evidence for the pathway: by sequence model
Step 1 of 1: 1-deoxy-D-xylulose-5-phosphate synthase 2, gene dxs2 (Rru_A2619), UniProt Q2RR29, EC 2.2.1.7
  D-glyceraldehyde 3-phosphate + pyruvate + H(+) = 1-deoxy-D-xylulose 5-phosphate + CO2 [RHEA:12605]
  Cofactors: Mg(2+), thiamine diphosphate
  Function: Catalyzes the acyloin condensation reaction between C atoms 2 and 3 of pyruvate and glyceraldehyde 3-phosphate to yield 1-deoxy-D-xylulose-5-phosphate (DXP).
  Evidence for the pathway: by sequence model
